# Cilazapril Drug Metabolism Action Pathway (PW145386)

Organism: Homo sapiens
Category: Drug Action

## Compounds and other labels in the diagram
Cilazapril